Reaction: a non-glutamylated glutamyl acceptor (MNXM19925) + agaritine (MNXM8260) = 4-(hydroxymethyl)phenylhydrazine (MNXM6865) + Gamma-Glutamylated-Glutamyl-acceptors (MNXM731868)
Not balanced or not checked.
Compounds:
- a non-glutamylated glutamyl acceptor (MNXM19925; metacycM:Non-Glutamylated-Glutamyl-Acceptors), H5N*, charge 0, SMILES [H]N([H])[*]([H])([H])[H]
- agaritine (MNXM8260; chebi:15336), C12H17N3O4, charge 0, SMILES N[C@@H](CCC(=O)NNC1=CC=C(CO)C=C1)C(=O)O
- 4-(hydroxymethyl)phenylhydrazine (MNXM6865; chebi:16131), C7H10N2O, charge 0, SMILES NNC1=CC=C(CO)C=C1
- Gamma-Glutamylated-Glutamyl-acceptors (MNXM731868; seedM:cpd27142), C5H9N2O3*, charge 0, SMILES [*]NC(=O)CC[C@H]([NH3+])C(=O)[O-]

The same reaction in each source database:
- ModelSEED: Agaritine + Non-Glutamylated-Glutamyl-Acceptors = H+ + 4-Hydroxymethylphenylhydrazine + Gamma-Glutamylated-Glutamyl-acceptors

Names: agaritine gamma-glutamyltransferase; (gamma-L-glutamyl)-1-N-(4-hydroxymethylphenyl)hydrazine:(acceptor) gamma-glutamyltransferase; (gamma-L-glutamyl)-1-N-(4-hydroxymethylphenyl)hydrazine:acceptor gamma-glutamyltransferase; (gamma-L-glutamyl)-N1-(4-hydroxymethylphenyl)hydrazine:(acceptor) gamma-glutamyltransferase; (gamma-L-glutamyl)-N1-(4-hydroxymethylphenyl)hydrazine:acceptor gamma-glutamyltransferase; AGARITINE-GAMMA-GLUTAMYLTRANSFERASE-RXN.c
EC numbers: 2.3.2.9 (agaritine gamma-glutamyltransferase)
Source identifiers: ModelSEED rxn19079
MetaNetX MNXR175268
